Organism: Arabidopsis thaliana
Source: AGRIS AtRegNet

Targets (7):
- FRA8 (AT2G28110), Exostosin family protein: direct, Taylor-Teeples et al. 2014, PMID 25533953
- PHB (AT2G34710), Homeobox-leucine zipper family protein / lipid-binding START domain-containing protein: direct, Taylor-Teeples et al. 2014, PMID 25533953
- CYP98A3 (AT2G40890), cytochrome P450, family 98, subfamily A, polypeptide 3: direct, PMID 25533953
- IRX1 (AT4G18780), cellulose synthase family protein: direct, Taylor-Teeples et al. 2014, PMID 25533953
- CESA4 (AT5G44030), cellulose synthase A4: direct, Taylor-Teeples et al. 2014, PMID 25533953
- LAC17 (AT5G60020), laccase 17: direct, Taylor-Teeples et al. 2014, PMID 25533953
- AT5G60720, electron transporter, putative (Protein of unknown function, DUF547): direct, Taylor-Teeples et al. 2014, PMID 25533953

Regulon: HB34 regulon
Regulator gene: AT3G28920, homeobox protein 34
